NDUFS3: innate immunity interactions
Curated in InnateDB. Organism: Homo sapiens.

- ADRB2 physically associates with NDUFS3 (physical association). coimmunoprecipitation, epithelial cell, embryonic kidney cell line, PMID 23798571